Tixocortol pivalate (USAN)
KEGG drug D06171

[Properties]
  Formula: C26H38O5S
  Exact mass: 462.2440
  Mol weight: 462.64

[Efficacy]
  Anti-inflammatory, Glucocorticoid receptor agonist

[Targets]
  NR3C1 (GR)

[Pathways of the targets]
  Neuroactive ligand-receptor interaction (hsa04080)

[Class]
  Anti-inflammatory
  DG01955  Corticosteroid
  DG02068  Glucocorticoid

[Classification]
  Anatomical Therapeutic Chemical (ATC) classification > A ALIMENTARY TRACT AND METABOLISM > A07 ANTIDIARRHEALS, INTESTINAL ANTIINFLAMMATORY/ANTIINFECTIVE AGENTS > A07E INTESTINAL ANTIINFLAMMATORY AGENTS > A07EA Corticosteroids acting locally > A07EA05 Tixocortol
  Anatomical Therapeutic Chemical (ATC) classification > R RESPIRATORY SYSTEM > R01 NASAL PREPARATIONS > R01A DECONGESTANTS AND OTHER NASAL PREPARATIONS FOR TOPICAL USE > R01AD Corticosteroids > R01AD07 Tixocortol
  Drug groups > Anti-inflammatory > DG01955  Corticosteroid > DG02068  Glucocorticoid > DG00096  Tixocortol
  Target-based classification of drugs > Nuclear receptors > Estrogen like receptors > 3-Ketosteroid receptor > NR3C1 (GR)

[Comment]
  ATC code: A07EA05 R01AD07
  Chemical structure group: DG00096

[Cross-references]
  CAS: 55560-96-8
  PubChem: 47207829
  ChEBI: 63564
  LigandBox: D06171
  NIKKAJI: J128.623D
